Pyridoxal 5'-phosphate biosynthesis in Deinococcus geothermalis (strain DSM 11300 / CIP 105573 / AG-3a)

Class: Cofactor biosynthesis

Member: Pyridoxal 5'-phosphate synthase subunit PdxT, gene pdxT (Dgeo_1107), UniProt Q1IZC9, EC 4.3.3.6, 3.5.1.2
  aldehydo-D-ribose 5-phosphate + D-glyceraldehyde 3-phosphate + L-glutamine = pyridoxal 5'-phosphate + L-glutamate + phosphate + 3 H2O + H(+) [RHEA:31507]
  L-glutamine + H2O = L-glutamate + NH4(+) [RHEA:15889]
  Evidence for the pathway: by sequence model
